# G00146 + Dolichyl phosphate D-mannose <=> G13128 + Dolichyl phosphate
KEGG reaction R12350

Equation
G00146 + Dolichyl phosphate D-mannose <=> G13128 + Dolichyl phosphate

Pathways
- Glycosylphosphatidylinositol (GPI)-anchor biosynthesis (map00563)
- Metabolic pathways (map01100)

Modules
- GPI-anchor biosynthesis, core oligosaccharide (M00065)

Enzymes
- (EC 2.4.1.-)

Orthologs
- GPI mannosyltransferase 2 (PIGV, K07542): human PIGV; budding yeast GPI18; Arabidopsis AT1G11880
- GPI mannosyltransferase 2 subunit PGA1 (PGA1, K27880): budding yeast PGA1
